Organism: Clarkia williamsonii

Sub-pathway: D-glyceraldehyde 3-phosphate and glycerone phosphate from D-glucose
Step 2 of 4: Glucose-6-phosphate isomerase, cytosolic 1, gene PGIC1, UniProt P54239, EC 5.3.1.9
  alpha-D-glucose 6-phosphate = beta-D-fructose 6-phosphate [RHEA:11816]
  Location: Cytoplasm

Pathway: glycolysis (carbohydrate degradation) in Clarkia williamsonii.
